NFIC
Type: protein
Organism: Homo sapiens
Identifier: P08651
Protein name: Nuclear factor 1 C-type

Curated causal relations that act on it:
NFIB (Nuclear factor 1 B-type) down-regulates the activity of NFIC by binding.
  Evidence (PMID 9099724; Homo sapiens, HeLa cell; 2): Coexpression of NFI-B3 with other isoforms of the NFI-B, -C, and -X family, however, led to a strong reduction of transcriptional activation compared with the expression of these factors alone. NFI-B3 apparently forms heterodimers with other NFI proteins thereby interfering with their function.

SMURF1 (E3 ubiquitin-protein ligase SMURF1) down-regulates the quantity of NFIC by ubiquitination.
  Evidence (PMID 22195013; Homo sapiens): In addition, Smurf1 knockdown also blocked the degradation of endogenous NFI-C in response to TGF-beta1 (XREF_FIG). In particular, Smurf1 and Smurf2 markedly increased the polyubiquitination of NFI-C in the presence of TGF-beta1 (XREF_FIG and XREF_SUPPLEMENTARY).